PLAAT4: pathway-derived functional interactions
Reactome functional interaction network. Organism: Homo sapiens.

- PLAAT4 is acted on by [expression control] RARA, RARB, RARG.